A KEGG ortholog group

Reactions catalysed:
- Urea-1-carboxylate + H2O <=> 2 CO2 + 2 Ammonia (R00005)

Pathways:
- Arginine biosynthesis (map00220)
- Atrazine degradation (map00791)
- Metabolic pathways (map01100)
- Biosynthesis of secondary metabolites (map01110)
- Microbial metabolism in diverse environments (map01120)

Functional classification:
- Enzymes > 3. Hydrolases > 3.5  Acting on carbon-nitrogen bonds, other than peptide bonds > 3.5.1  In linear amides > 3.5.1.54  this ortholog

Name of this ortholog: allophanate hydrolase
KEGG ortholog K01457
Symbol: atzF
EC: 3.5.1.54

Cross-references:
- COG: COG0154
- GO: 0004039

References:
- Shapir N et al. Purification and characterization of allophanate hydrolase (AtzF) from Pseudomonas sp. strain ADP. J Bacteriol 187:3731-8 (2005) doi:10.1128/JB.187.11.3731-3738.2005
- Kanamori T et al. Allophanate hydrolase of Oleomonas sagaranensis involved in an ATP-dependent degradation pathway specific to urea. FEMS Microbiol Lett 245:61-5 (2005) doi:10.1016/j.femsle.2005.02.023
